MNXR122725: RXN-9233.c

Reaction: S-adenosyl-L-homocysteine + H(+) + 2-methoxy-6-(all-trans-decaprenyl)phenol = S-adenosyl-L-methionine + 3-(all-trans-decaprenyl)benzene-1,2-diol
Mass and charge balanced.
EC numbers: 2.1.1.222 (2-polyprenyl-6-hydroxyphenol methylase)

The same reaction in each source database:
- MetaCyc RXN-9233: S-adenosyl-L-methionine + 3-(all-trans-decaprenyl)benzene-1,2-diol => H+ + 6-(all-trans-decaprenyl)-2-methoxy-phenol + S-adenosyl-L-homocysteine
- Rhea 44612: 3-(all-trans-decaprenyl)benzene-1,2-diol + S-adenosyl-L-methionine = 2-methoxy-6-(all-trans-decaprenyl)phenol + S-adenosyl-L-homocysteine + H(+)
- ModelSEED rxn22482 (RXN-9233.c): S-Adenosyl-L-methionine + 2-decaprenyl-6-hydroxyphenol = S-Adenosyl-homocysteine + H+ + 2-methoxy-6-(all-trans-decaprenyl)phenol
